(2E)-3-(cis-5,6-dihydroxycyclohexa-1,3-dien-1-yl)prop-2-enoate:NAD+ oxidoreductase
KEGG reaction R06785

[Equation]
cis-3-(3-Carboxyethenyl)-3,5-cyclohexadiene-1,2-diol + NAD+ <=> trans-2,3-Dihydroxycinnamate + NADH + H+

[Compounds]
  NAD+ (C00003, C21H28N7O14P2)
  NADH (C00004, C21H29N7O14P2)
  H+ (C00080, H)
  cis-3-(3-Carboxyethenyl)-3,5-cyclohexadiene-1,2-diol (C12622, C9H10O4)
  trans-2,3-Dihydroxycinnamate (C12623, C9H8O4)

[Substrate-product pairs]
  NAD+ / NADH (RC00001)
  cis-3-(3-Carboxyethenyl)-3,5-cyclohexadiene-1,2-diol / trans-2,3-Dihydroxycinnamate (RC00534)

[Pathways]
  Phenylalanine metabolism (map00360)
  Metabolic pathways (map01100)
  Microbial metabolism in diverse environments (map01120)
  Degradation of aromatic compounds (map01220)

[Modules]
  Trans-cinnamate degradation, trans-cinnamate => acetyl-CoA (M00545)

[Enzymes]
  3-(cis-5,6-dihydroxycyclohexa-1,3-dien-1-yl)propanoate dehydrogenase (EC 1.3.1.87)

[Orthologs]
  2,3-dihydroxy-2,3-dihydrophenylpropionate dehydrogenase (hcaB, K05711): E. coli hcaB

[Cross-references]
  RHEA: 25069
